Reaction: apo-L-cysteinyl(84)-[C-phycocyanin beta-subunit] + (2R,3E)-phycocyanobilin = phycocyanobilin-L-cysteinyl(84)-[C-phycocyanin beta-subunit]
Not balanced or not checked.
Compounds:
- apo-L-cysteinyl(84)-[C-phycocyanin beta-subunit] (MNXM1090262; rheaG:11227)
- (2R,3E)-phycocyanobilin (MNXM1371522; chebi:85275), C33H36N4O6, charge -2, SMILES C/C=C1C(=C/C2=N/C(=C\C3=C(CCC(=O)[O-])C(C)=C(/C=C4\NC(=O)C(CC)=C4C)N3)C(CCC(=O)[O-])=C2C)/NC(=O)[C@@H]/1C
- phycocyanobilin-L-cysteinyl(84)-[C-phycocyanin beta-subunit] (MNXM1090269; rheaG:11236)

The same reaction in each source database:
- Rhea: phycocyanobilin-L-cysteinyl(84)-[C-phycocyanin beta-subunit] = apo-L-cysteinyl(84)-[C-phycocyanin beta-subunit] + (2R,3E)-phycocyanobilin

Names: phycobiliprotein cysteine-84 phycobilin lyase
EC numbers: 4.4.1.29 (phycobiliprotein cysteine-84 phycobilin lyase)
Source identifiers: Rhea 45488
MetaNetX MNXR168682
